Organism: Homo sapiens
Type: enzyme
EC: 2.7.10.2
Location: Cell membrane; Cytoplasm
General function: Involved in protein kinase activity
Specific function: Plays a role in T-cell development and lymphocyte activation. Essential for TCR-mediated IL-2 production. Isoform 1 induces TCR-mediated signal transduction, isoform 2 does not
Domains: SH2 (PF00017), Pkinase_Tyr (PF07714)

Associated metabolites:
Adenosine triphosphate; ADP

Gene Ontology:
Component: cell part; intracellular part; cytoplasm
Function: catalytic activity; non-membrane spanning protein tyrosine kinase activity; protein tyrosine kinase activity; protein kinase activity; purine nucleoside binding; binding; adenyl nucleotide binding; nucleoside binding; protein binding; atp binding; adenyl ribonucleotide binding; transferase activity; transferase activity, transferring phosphorus-containing groups; kinase activity
Process: metabolic process; signal transmission via phosphorylation event; intracellular protein kinase cascade; signal transmission; protein amino acid phosphorylation; phosphorus metabolic process; signaling process; phosphorylation; signaling pathway; signaling; intracellular signaling pathway; immune response; immune system process; cellular metabolic process; phosphate metabolic process

References:
PMID 15815621, PMID 15489334, PMID 15592455, PMID 19608861, PMID 19690332, PMID 16094384, PMID 15144186, PMID 17344846, PMID 17192257, PMID 12522270, PMID 10449770, PMID 11162587, PMID 1423621, PMID 14985102, PMID 8124727, PMID 7528772, PMID 10037717, PMID 12084069, PMID 12450381, PMID 8202713, PMID 11412303

Protein: Tyrosine-protein kinase ZAP-70 (gene ZAP70, UniProt P43403, HMDBP01515, locus 2q12); also called 70 kDa zeta-associated protein, Syk-related tyrosine kinase